isopropylamine + L-glutamate + ATP = gamma-L-glutamyl-isopropylamide + ADP + phosphate + H(+)
Rhea reaction RHEA:21048

Left side:
- isopropylamine [isopropylaminium]: CHEBI:57492; formula C3H10N, charge 1; SMILES CC(C)[NH3+]
- L-glutamate [L-glutamate(1−)]: CHEBI:29985; formula C5H8NO4, charge -1; SMILES [NH3+][C@@H](CCC(=O)[O-])C(=O)[O-]
- ATP [ATP(4−)]: CHEBI:30616; formula C10H12N5O13P3, charge -4; SMILES Nc1ncnc2c1ncn2[C@@H]1O[C@H](COP(=O)([O-])OP(=O)([O-])OP(=O)([O-])[O-])[C@@H](O)[C@H]1O
Right side:
- gamma-L-glutamyl-isopropylamide [N-isopropyl-L-glutamine zwitterion]: CHEBI:85420; formula C8H16N2O3, charge 0; SMILES CC(C)NC(=O)CC[C@H]([NH3+])C(=O)[O-]
- ADP [ADP(3−)]: CHEBI:456216; formula C10H12N5O10P2, charge -3; SMILES Nc1ncnc2c1ncn2[C@@H]1O[C@H](COP(=O)([O-])OP(=O)([O-])[O-])[C@@H](O)[C@H]1O
- phosphate [hydrogenphosphate]: CHEBI:43474; formula HO4P, charge -2; SMILES O=P([O-])([O-])O
- H(+) [hydron]: CHEBI:15378; formula H, charge 1; SMILES [H+]
Reaction SMILES (left to right): CC(C)[NH3+].[NH3+][C@@H](CCC(=O)[O-])C(=O)[O-].NC1=NC=NC2=C1N=CN2[C@@H]1O[C@H](COP(=O)([O-])OP(=O)([O-])OP(=O)([O-])[O-])[C@@H](O)[C@H]1O>>CC(C)NC(=O)CC[C@H]([NH3+])C(=O)[O-].NC1=NC=NC2=C1N=CN2[C@@H]1O[C@H](COP(=O)([O-])OP(=O)([O-])[O-])[C@@H](O)[C@H]1O.O=P([O-])([O-])O.[H+]
Status: approved, chemically balanced.
Cross-references: MetaCyc RXN-8940

Enzymes curated in Swiss-Prot (1 proteins, 1 organisms):
- Pseudomonas sp: ipuC, Glutamate--isopropylamine ligase (Q936T0; experimental; PMID:11976110)

Literature: PMID:11976110
